EC 2.7.1.114: AMP--thymidine kinase

Reaction catalysed:
- thymidine + AMP = dTMP + adenosine
Other names: adenylate-nucleoside phosphotransferase
Comments:
- The deoxypyrimidine kinase complex induced by Herpes simplex virus catalyzes this reaction as well as those of EC 2.7.1.21, EC 2.7.1.128 and EC 2.7.4.9.
Class: Transferases (EC 2.-.-.-) > Transferring phosphorus-containing groups (EC 2.7.-.-) > Phosphotransferases with an alcohol group as acceptor (EC 2.7.1.-)
Rhea reactions: thymidine + AMP = dTMP + adenosine (RHEA:14913)
